Penicillin G Drug Metabolism Pathway (SMP0145346, PW147014)

Organism: Homo sapiens
Category: Metabolite Pathway / Metabolic

Compounds and other labels in the diagram:
Penicillin G